Organism: Homo sapiens
Location: Membrane; Multi-pass membrane protein (Potential)
General function: Involved in chloride channel activity
Specific function: May act as a calcium-activated chloride channel
Domains: DUF590 (PF04547)

Associated metabolites
Calcium; Chloride ion

References
PMID 14702039, PMID 15489334, PMID 16641997, PMID 18724360

Protein: Anoctamin-10 (gene ANO10, UniProt Q9NW15, HMDBP07438, locus 3p22.1); also called Transmembrane protein 16K